DSB repair pathways
Misrepair in Context: TGFβ Regulation of DNA Repair. Qi Liu, et al. Front Oncol. 2019;9:799. PMC6736563, F1

DSB repair pathways. Once a DSB is induced by a DNA damaging agent, cancer cells will try to repair it by one of these three mechanisms. Critical repair proteins in each pathway are shown.

Automatic matches of the figure's words to Homo sapiens gene names (unchecked): RAD51, PARP1, POLQ, LIG4
Automatic matches of the figure's words to Mus musculus gene names (unchecked): Rad51, Parp1, Polq, Lig4
